Reaction: 3-oxo-(8Z,11Z,14Z,17Z)-eicosatetraenoyl-CoA (MNXM164249) + 5 H(+) (MNXM1) + NADPH (MNXM738702) = NADP(+) (MNXM5) + 3(S)-hydroxy-all-cis-8,11,14,17-eicosatetraenoyl-CoA (MNXM739579)
Mass and charge balanced.

The same reaction in each source database:
- BiGG: Nicotinamide adenine dinucleotide phosphate + 3(S)-hydroxy-all-cis-8,11,14,17-eicosatetraenoyl-CoA = H+ + Nicotinamide adenine dinucleotide phosphate - reduced + 3-keto-eicosa-8,11,14,17-all-cis-tetraenoyl-CoA

Names: RE3112

Source identifiers: BiGG RE3112C
MetaNetX MNXR103794
